Targeting the p53 Pathway in CLL: State of the Art and Future Perspectives
Targeting the p53 Pathway in CLL: State of the Art and Future Perspectives. Marwan Kwok, et al. Cancers (Basel). 2021 Sep;13(18):4681. PMC8468925, F4

Targeting immune defects associated with a defective p53 pathway. p53 plays an important role in the regulation of antitumor immunity. p53 defective tumors evade immune response through multiple mechanisms, including impaired antigen presentation and T/NK cell activation, as well as macrophage reprogramming towards tumor-supporting phenotypes. In addition, the accumulation of unrepaired DNA damage with subsequent activation of cGAS/STING and type I interferon response could lead to upregulation of the T-cell inhibitory molecule PD-L1. These aspects of immune evasion can be counteracted by the use of various immunomodulatory agents. Defects in the p53 pathway are also associated with enhanced generation of neoantigens. This provides an opportunity for the generation of neoantigen vaccines as a strategy to eradicate p53-mutant tumor cells.
